Abra (MGI:MGI:2444891)
GO-CAM causal activity model. Organism: Mus musculus.

Annotated activities:
- Abra acts causally upstream of or within positive regulation of transcription by RNA polymerase II [PMID 17194709]
- Abra acts causally upstream of or within protein import into nucleus [PMID 15798203]
- Abra acts causally upstream of or within positive regulation of DNA-templated transcription [PMID 15798203]
Other statements:
- Abra (located in myofibril (part of brain)) [PMID 17194709]
- Abra (located in myofibril (part of skeletal musculature)) [PMID 17194709]